WDR41
Organism: Homo sapiens

Complexes listed under this subunit:
WDR41 x2 [PDB; PDB:8w3v]
C9orf72-SMCR8-WDR41 complex: SMCR8 x2, C9orf72 x2, WDR41 x2 [CORUM, ComplexPortal, KEGG-MEDICUS, PDB; PMID 27193190, 14755292; PDB:6v4u, PDB:6lt0]